# (GlcN)1 (Man)3 (P)3
KEGG glycan G12207

[Properties]
- Mass: 905.5
- Composition: (GlcN)1 (Man)3 (P)3
